L-seryl-[protein] + GTP = O-phospho-L-seryl-[protein] + GDP + H(+)
Rhea reaction RHEA:64020

Left side:
- L-seryl-[protein]: GENERIC:9863; reactive part L-serine residue (CHEBI:29999)
- GTP [GTP(4−)]: CHEBI:37565; formula C10H12N5O14P3, charge -4; SMILES Nc1nc2c(ncn2[C@@H]2O[C@H](COP(=O)([O-])OP(=O)([O-])OP(=O)([O-])[O-])[C@@H](O)[C@H]2O)c(=O)[nH]1
Right side:
- O-phospho-L-seryl-[protein]: GENERIC:11604; reactive part O-phospho-L-serine residue (CHEBI:83421)
- GDP [GDP(3−)]: CHEBI:58189; formula C10H12N5O11P2, charge -3; SMILES Nc1nc2c(ncn2[C@@H]2O[C@H](COP(=O)([O-])OP(=O)([O-])[O-])[C@@H](O)[C@H]2O)c(=O)[nH]1
- H(+) [hydron]: CHEBI:15378; formula H, charge 1; SMILES [H+]
Reaction SMILES (left to right): *N[C@@H](CO)C(*)=O.NC1=NC2=C(N=CN2[C@@H]2O[C@H](COP(=O)([O-])OP(=O)([O-])OP(=O)([O-])[O-])[C@@H](O)[C@H]2O)C(=O)N1>>*N[C@@H](COP(=O)([O-])[O-])C(*)=O.NC1=NC2=C(N=CN2[C@@H]2O[C@H](COP(=O)([O-])OP(=O)([O-])[O-])[C@@H](O)[C@H]2O)C(=O)N1.[H+]
Status: approved, chemically balanced.
Gene Ontology function: GO:0106264 protein serine kinase activity (using GTP as donor)

Enzymes curated in Swiss-Prot (7 proteins, 7 organisms):
- Homo sapiens (Human): PCK1, Phosphoenolpyruvate carboxykinase, cytosolic [GTP] (P35558; physiological direction left-to-right; experimental; PMID:32322062)
- Bos taurus (Bovine): PCK1, Phosphoenolpyruvate carboxykinase, cytosolic [GTP] (Q8HYZ4; physiological direction left-to-right; by similarity)
- Gallus gallus (Chicken): PCK1, Phosphoenolpyruvate carboxykinase, cytosolic [GTP] (P05153; physiological direction left-to-right; by similarity)
- Mus musculus (Mouse): Pck1, Phosphoenolpyruvate carboxykinase, cytosolic [GTP] (Q9Z2V4; physiological direction left-to-right; by similarity)
- Pongo abelii (Sumatran orangutan) (Pongo pygmaeus abelii): PCK1, Phosphoenolpyruvate carboxykinase, cytosolic [GTP] (Q5R5J1; physiological direction left-to-right; by similarity)
- Rattus norvegicus (Rat): Pck1, Phosphoenolpyruvate carboxykinase, cytosolic [GTP] (P07379; physiological direction left-to-right; by similarity)
- Sus scrofa (Pig): PCK1, Phosphoenolpyruvate carboxykinase, cytosolic [GTP] (A0A4X1UM84; physiological direction left-to-right; by similarity)

Literature: PMID:32322062
